Subunit: TMEM33
Organism: Homo sapiens

Complexes listed under this subunit:
- Hop2p/Mnd1p complex: TMEM33, MND1, PSMC3IP [Compleat; PMID 11940665]